Organism: Reinekea sp. MED297
Source: RegPrecise 3
Regulator type: Transcription factor
Regulation mode: repressor
Size: 11 genes in 3 operons
Method: comparative genomics reconstruction; positions are relative to the first gene's start codon

Regulated operons:
Operon ppuA-ppuC-ppuD
  Site: TCATGACTGCTCAGACAGAT at -2 (score 4.3)
  ppuA (MED297_21307): Predicted ABC transporter, ATP-binding protein
  ppuC (MED297_21302): Predicted ABC transporter, permease protein
  ppuD (MED297_21297): Predicted ABC transporter, inner membrane protein precursor
Operon xdhA-xdhB-xdhC-allB-pucL-pucM-COG3748
  Site: ACCTGACCGCATGGTCAGCT at -147 (score 5.9)
  xdhA (MED297_08316): Xanthine dehydrogenase, iron-sulfur cluster and FAD-binding subunit A (1.17.1.4)
  xdhB (MED297_08321): Xanthine dehydrogenase, molybdenum binding subunit (EC 1.17.1.4)
  xdhC (MED297_08326): XdhC protein (assists in molybdopterin insertion into xanthine dehydrogenase)
  allB (MED297_08331): Allantoinase (EC 3.5.2.5)
  pucL (MED297_08336): Uricase (EC 1.7.3.3)
  pucM (MED297_08341): Hydroxyisourate hydrolase (EC 3.5.2.17)
  COG3748 (MED297_08346): Predicted inner membrane protein
Operon guaD
  Site: TGTTGACCATGTGGTTAGGA at -156 (score 4.3)
  guaD (MED297_06818): Guanine deaminase (EC 3.5.4.3)

Regulon: RutR regulon
Biological process: Pyrimidine utilization
Effector: Uracil
Regulator family: TetR
Regulator locus tag: MED297_01515
Regulog: RutR - Oceanospirillales/Alteromonadales
